Relations of Homo sapiens LIN28B in Comparative Toxicogenomics Database, through Pathway Commons
Gene-to-gene relations here were derived automatically, often by joining two papers through a shared chemical. They need not mean that one gene acts on the other.

LIN28B controls expression of IL6 [PMID 30172002]; MIRLET7D [PMID 30172002]; MIRLET7G [PMID 30172002].
LIN28B has its expression controlled by FGF2 [PMID 37664457].
LIN28B has its state changed by OGA.
LIN28B is affected by 2,2',4,4'-Tetrabromodiphenyl ether [PMID 31675489]; 2,3,7,8-tetrachlorodibenzodioxine [PMID 20106945, 21632981, 32109520]; 2,4,6-tribromophenol [PMID 31675489]; 2-methylcholine [PMID 21179406]; 4,4'-sulfonyldiphenol [PMID 34979203]; Aflatoxin B2 alpha [PMID 30157460]; Arsenic [PMID 24525453]; CGP 52608 [PMID 28238834]; FR900359 [PMID 37730182]; aflatoxin B1 [PMID 27153756]; aflatoxin M1 [PMID 30928695]; arsenite(3-) [PMID 23974009]; benzo[a]pyrene [PMID 27901495, 30157460]; benzo[e]pyrene [PMID 30157460]; bisphenol A [PMID 31601247, 31675489, 31715268]; caffeine [PMID 35688186]; enzyme inhibitor [PMID 23301498]; ethyl methanesulfonate [PMID 23649840]; formaldehyde [PMID 23649840]; fulvestrant [PMID 31601247]; malathion [PMID 37047231]; methapyrilene [PMID 30157460]; methyl methanesulfonate [PMID 23649840]; panobinostat [PMID 26733615]; quercetin [PMID 21632981].
LIN28B is affected by ribonucleotide; sunitinib [PMID 31533062]; temozolomide [PMID 31758290]; tunicamycin [PMID 29453283]; valproic acid [PMID 23179753, 27188386, 28001369].
LIN28B is in a complex with RORA.